TCF3 (Homo sapiens): relations recorded in Comparative Toxicogenomics Database
Gene-to-gene relations here were derived automatically, often by joining two papers through a shared chemical. They need not mean that one gene acts on the other.

TCF3 has its expression controlled by NOG [PMID 27188386].
TCF3 is affected by 2-methylcholine [PMID 21179406]; 4-hydroxynon-2-enal [PMID 12419474]; 5-fluorouracil [PMID 34151400]; Arsenic [PMID 25304211]; CGP 52608 [PMID 28238834]; Copper [PMID 20971185]; FR900359 [PMID 37730182]; Flavonoids analog [PMID 15465739, 18035473]; Mercury [PMID 19937285]; N(alpha)-methyl-L-tryptophan [PMID 31054353]; Resveratrol [PMID 23557933]; Zinc deficiency [PMID 18356318]; aflatoxin B1 [PMID 21641981]; all-trans-retinoic acid [PMID 33167477]; benzo[a]pyrene [PMID 20064835, 20624995, 20713471, 26238291, 27901495]; bisphenol A [PMID 31601247, 36232920]; caffeine [PMID 35688186]; carbamazepine [PMID 24752500]; cobalt dichloride [PMID 19320972, 19376846]; coumarin [PMID 35688186]; cyclosporin A [PMID 20106945]; diclofenac [PMID 24752500]; dicrotophos [PMID 28302478]; dorsomorphin [PMID 27188386]; ethyl methanesulfonate [PMID 23649840].
TCF3 is affected by formaldehyde [PMID 23649840]; hydrogen peroxide [PMID 18951874]; methyl methanesulfonate [PMID 23649840]; paracetamol [PMID 22230336]; phenylmercury acetate [PMID 26272509, 27188386]; piroxicam [PMID 21858171]; polyphenol [PMID 15465739]; tert-butyl hydroperoxide [PMID 12419474, 15336504]; theophylline [PMID 18951874]; trichostatin A [PMID 24935251, 26272509, 27188386]; tunicamycin [PMID 22378314]; valproic acid [PMID 23179753, 24383497, 26272509, 27188386, 28001369, 28853863 and 2 more]; vorinostat [PMID 27188386].
TCF3 is in a complex with RORA.